Receptor-like protein kinases in plant reproduction: Current understanding and future perspectives
Receptor-like protein kinases in plant reproduction: Current understanding and future perspectives. Yanwei Cui, et al. Plant Commun. 2022 Jan 10;3(1):100273. PMC8760141, F3

RLKs mediate ovule development.(A) Diagrams showing the process of ovule development. ST1-II is ovule primordium initiation and elongation. At ST2-III, the integument initiates to development. At ST2-V, the integument is stretched to the top of the nucellus. At ST3-VI, the ovule generates an embryo sac wrapped by the inner and outer integuments.(B) RLKs regulate ovule development. ERf members regulate initiation patterns of the ovule primordium and development of the integument and embryo sac. The BR signaling pathway is involved in the determination of ovule number and outer integument development. ACR4 regulates integument development. ALE2 controls integument and embryo sac development. SUB regulates outer integument development. Colored ovals in the extracellular domains of RLKs represent predicted LRR motifs except the CR4-L-RLK ACR4 and the extensin RLK ALE2. Putative ligands and co-receptor RLKs are shown in gray.es, embryo sac; i, integument; ii, inner integument; n, nucellus; oi, outer integument.
